MNXR170924: reaction in the MetaNetX namespace

Reaction: reduced [NADH--hemoprotein reductase] + 2-methylanisole + O2 = oxidized [NADH--hemoprotein reductase] + formaldehyde + 2-hydroxytoluene + H2O
Not balanced or not checked.

The same reaction in each source database:
- Rhea 57440: 2-methylanisole + reduced [NADH--hemoprotein reductase] + O2 = 2-hydroxytoluene + oxidized [NADH--hemoprotein reductase] + formaldehyde + H2O + H(+)
